Chd1 (MGI:MGI:88393)
GO-CAM causal activity model. Organism: Mus musculus.

Annotated activities:
- Chd1 acts causally upstream of or within chromatin remodeling (occurs in myeloid cell) [genetic interaction: PMID 16415155]